Organism: Homo sapiens
Category: Drug Action

Compounds and other labels in the diagram:
Tenoxicam

Pathway: Tenoxicam Drug Metabolism Action Pathway (PW144591)